arvanil
Mus musculus, Comparative Toxicogenomics Database, MeSH C121153

Arvanil binds to protein:
- Cnr1 (PMID 11861807)

Interactions in context:
- arvanil analog binds to and results in decreased activity of FAAH protein (PMID 11861807)
- arvanil analog binds to and results in decreased activity of TRPV1 protein (PMID 11861807)
- arvanil analog binds to and results in increased activity of TRPV1 protein (PMID 11861807)
- arvanil binds to and results in increased activity of TRPV1 protein (PMID 11861807)

Effects on cell and tissue processes:
- arvanil promotes the reaction [Glutamic Acid results in increased ferroptosis], in Hippocampus, Neurons, Cell Line (PMID 31104297)
